Curated chemical-gene interactions, Comparative Toxicogenomics Database
Organism: Sus scrofa

Interactions in context:
- the compound promotes the reaction [Diquat results in decreased expression of GPX4 mRNA] (PMID 38567716)

Effects on cell and tissue processes:
- the compound promotes the reaction [[Diquat results in increased lipid oxidation] which results in increased abundance of Malondialdehyde], in Intestines, Cell Line (PMID 38567716)
- the compound promotes the reaction [[Diquat results in decreased mitochondrion organization] which results in increased mitochondria-associated endoplasmic reticulum membrane], in Intestines, Cell Line, Mitochondria (PMID 38567716)
- the compound promotes the reaction [[Diquat results in increased reactive oxygen species metabolic process] which results in increased abundance of Reactive Oxygen Species], in Intestines, Cell Line, Mitochondria (PMID 38567716)
- the compound promotes the reaction [Diquat results in decreased succinate dehydrogenase (ubiquinone) activity], in Intestines, Cell Line, Mitochondria (PMID 38567716)
- the compound promotes the reaction [Diquat results in decreased superoxide dismutase activity], in Intestines, Cell Line (PMID 38567716)

Compound: Carbonyl Cyanide m-Chlorophenyl Hydrazone (MeSH D002258)
